mmu-miR-192-5p
Mus musculus, miRTarBase

Content: experimentally tested microRNA to target interactions; genes are those of the organism named

Repressed targets with strong evidence (5):
- Arfgef1 (ARF guanine nucleotide exchange factor 1): Luciferase reporter assay, Western blotting, qRT-PCR (site UAUCUAAUCAGGUUAUAGGUCAA); PMID 38486141
- Arhgap19 (Rho GTPase activating protein 19): Luciferase reporter assay, Western blotting, Immunofluorescence, qRT-PCR (site GCUGUAAGGGUAUUUUAGGUCAU); PMID 33407571
- H3f3b (H3.3 histone B): Luciferase reporter assay, Microarray, qRT-PCR; PMID 28217257
- Yy1 (YY1 transcription factor): Luciferase reporter assay, Western blotting, qRT-PCR; PMID 38254634
- Zeb2 (zinc finger E-box binding homeobox 2): Northern blot, qRT-PCR, Western blot, Reporter assay (site AUUUAAUUUAGGUCAA); PMID 17360662

Weak evidence from HITS-CLIP, PMID 21258322 (1):
Lyrm9

Weak evidence from HITS-CLIP, PMID 23142080 (2):
- Myo9a (myosin IXa)
- Nectin4 (nectin cell adhesion molecule 4)

Weak evidence from HITS-CLIP, PMID 25083871 (2):
Grb14 Reep3
